Organism: Salmonella typhimurium LT2
Source: RegPrecise 3 (part 2 of 2)
Regulator type: Transcription factor
Regulation mode: activator (repressor)
Size: 401 genes in 207 operons
Method: comparative genomics reconstruction; positions are relative to the first gene's start codon

Regulated operons:
- ppiA. Sites: TTTTGTGATGCATTTAAATAAT at -214 (score 4.3); TAATGTGATGTTTGTCACATCA at -161 (score 5.1). Genes: ppiA (STM3472): Peptidyl-prolyl cis-trans isomerase ppiA precursor (EC 5.2.1.8).
- ptsG. Site: AAACGTGATAGCCGTCAAACAA at -155 (score 4.4). Genes: ptsG (STM1203): PTS system, glucose-specific IIB component (EC 2.7.1.69) / PTS system, glucose-specific IIC component (EC 2.7.1.69).
- ptsH-ptsI-crr. Site: TTTTATGATTTGGTTCAAATCT at -209 (score 4.4). Genes: ptsH (STM2431): PTS system phosphocarrier protein; ptsI (STM2432): Phosphoenolpyruvate-protein phosphotransferase of PTS system (EC 2.7.3.9); crr (STM2433): PTS system, glucose-specific IIA component (EC 2.7.1.69).
- putP. Site: AAATGTGAGAGAGTGCAACCTG at -204 (score 3.6). Genes: putP (STM1125): Proline/sodium symporter PutP (TC 2.A.21.2.1).
- rcsA. Site: TGTTTTTACTTCACTCACATAA at -201 (score 4). Genes: rcsA (STM1982): Colanic acid capsular biosynthesis activation accesory protein RcsA, co-regulator with RcsB.
- rhaB-rhaA-rhaD. Sites: AAGGGTTATCGGCCTCACCTTA at -247 (score 3.9); AACTGTGAACGCTATCACGTTC at -127 (score 4.1). Genes: rhaB (STM4047): rhamnulokinase; rhaA (STM4046): L-rhamnose isomerase; rhaD (STM4045): rhamnulose-1-phosphate aldolase.
- rhaS-rhaR. Sites: GAACGTGATAGCGTTCACAGTT at -182 (score 4.3); CGGTGTGATGTCGTCCGCATTT at -147 (score 4); TAAGGTGAGGCCGATAACCCTT at -62 (score 3.8). Genes: rhaS (STM4048): L-rhamnose operon regulatory protein RhaS; rhaR (STM4049): L-rhamnose operon transcriptional activator RhaR.
- rhaT. Sites: TTATGTGACCTCACGCAGCGTT at -293 (score 3.6); AAACGTGAAGTTAATCACTTCA at -149 (score 3.9). Genes: rhaT (STM4050): L-rhamnose-proton symport.
- rnk. Site: GAATGTGAACTAAATCACTTCA at -141 (score 3.8). Genes: rnk (STM0616): Regulator of nucleoside diphosphate kinase.
- sdaC-sdaB. Site: ATTTGAGATCGGGATCACTGAT at -176 (score 4.2). Genes: sdaC (STM2970): Serine transporter; sdaB (STM2971): L-serine dehydratase 1.
- serA. Site: TTTGGTGACATGTATCACGTTT at -217 (score 4.5). Genes: serA (STM3062): D-3-phosphoglycerate dehydrogenase.
- setB. Site: TTTTTTGAGGTGAAGCACATTT at -213 (score 4.6). Genes: setB (STM2207): Sugar efflux transporter B.
- spr. Site: ATTTGTGCGTTCCGCCACAGAT at -128 (score 3.7). Genes: spr (STM2214): predicted peptidase, outer membrane lipoprotein.
- srlA-srlE-srlB-srlD-srlM-srlR-srlQ. Site: TTTTGCGATCACAATAACACTT at -93 (score 4.3). Genes: srlA (STM2832): PTS system, glucitol/sorbitol-specific IIC component (EC 2.7.1.69); srlE (STM2833): PTS system, glucitol/sorbitol-specific IIB component and second of two IIC components (EC 2.7.1.69); srlB (STM2834): PTS system, glucitol/sorbitol-specific IIA component (EC 2.7.1.69); srlD (STM2835): Sorbitol-6-phosphate 2-dehydrogenase (EC 1.1.1.140); srlM (STM2836): DNA-binding transcriptional activator of glucitol operon; srlR (STM2837): Transcriptional repressor for glucitol operon, DeoR family; srlQ (STM2838.S): Glucitol operon SrlQ protein.
- araT-abfA. Site: GGGTGTTATCTGCCTCACAGTT at -127 (score 3.8). Genes: araT (STM0149): putative permease of the Na+:galactoside symporter family; abfA (STM0148): Alpha-L-arabinofuranosidase II precursor (EC 3.2.1.55).
- CKO_00488. Sites: AGCTGCGATCGTTATCACAAAG at -192 (score 4); AATTGTGATAGCGCTATCAAAT at -143 (score 4.6). Genes: CKO_00488 (STM2345): LacI-family transcriptional regulator.
- CKO_03591-CKO_03590-CKO_03589-CKO_03588-CKO_03587-CKO_03586-CKO_03585-CKO_03584. Sites: AACTGTAATACCCATCACACTT at -229 (score 4.5); TGCCGCGATAGATCTCACACTT at -162 (score 3.8); TTCTGTGGCGCAGATCACCTAT at -111 (score 4.1). Genes: CKO_03591 (STM4440): hypothetical protein; CKO_03590 (STM4441): putative cytoplasmic protein; CKO_03589 (STM4442): putative cytoplasmic protein; CKO_03588 (STM4443): putative inner membrane protein; CKO_03587 (STM4444): putative inner membrane protein; CKO_03586 (STM4445): dihydroorotase; CKO_03585 (STM4446): hypothetical protein; CKO_03584 (STM4447): hypothetical protein.
- talA-tktB. Site: AAGTGTGAATCAACACACTCAT at -53 (score 3.7). Genes: talA (STM2473): Transaldolase (EC 2.2.1.2); tktB (STM2474): Transketolase (EC 2.2.1.1).
- tdcA-tdcB-tdcC-tdcD-tdcE-tdcG. Sites: TTTTTTGATTGAAATCAGGCTA at -188 (score 3.9); ATTTGTGAGTGGTCGCACATAA at -83 (score 4.7). Genes: tdcA (STM3245): Threonine catabolic operon transcriptional activator TdcA; tdcB (STM3244): Threonine dehydratase, catabolic (EC 4.3.1.19); tdcC (STM3243): L-threonine/L-serine permease; tdcD (STM3242): Propionate kinase (EC 2.7.2.15) / Acetate kinase (EC 2.7.2.1); tdcE (STM3241): 2-ketobutyrate formate-lyase (EC 2.3.1.-) / Pyruvate formate-lyase (EC 2.3.1.54); tdcG (STM3240): Predicted L-serine dehydratase (EC 4.3.1.17) TdcG.
- thrL-thrA-thrB-thrC. Site: GAATGTGATCAATTTAAAAATT at -103 (score 4.2). Genes: thrL (STM0001): Thr operon leader peptide; thrA (STM0002): Aspartokinase (EC 2.7.2.4) / Homoserine dehydrogenase (EC 1.1.1.3); thrB (STM0003): Homoserine kinase (EC 2.7.1.39); thrC (STM0004): Threonine synthase (EC 4.2.3.1).
- treB-treC. Site: ATTTGTGATCGTCGCTGCGTTT at -108 (score 3.6). Genes: treB (STM4454): PTS system, trehalose-specific IIB component (EC 2.7.1.69) / PTS system, trehalose-specific IIC component (EC 2.7.1.69); treC (STM4453): Trehalose-6-phosphate hydrolase (EC 3.2.1.93).
- tsx. Site: ATATGTGAAACAAGACATATTT at -129 (score 4). Genes: tsx (STM0413): Nucleoside-specific channel-forming protein Tsx precursor.
- udp. Sites: TATTGTGATGAACATCACTTTT at -144 (score 5.1); CATAGTGATGGCTGTCACGAAA at -92 (score 4.1). Genes: udp (STM3968): Uridine phosphorylase (EC 2.4.2.3).
- uxuA-uxuB. Sites: AAAATTGACACAGATCAAATAA at -205 (score 4.3); ATTTGTGATTTGGTTAGCCAAT at -155 (score 4.6). Genes: uxuA (STM3135): Mannonate dehydratase (EC 4.2.1.8); uxuB (STM3136): D-mannonate oxidoreductase (EC 1.1.1.57).
- xylA-xylB. Sites: TTATGCGAAATTCATCACAGCA at -260 (score 3.9); TTTTGAGAGCCAGAGCACATTT at -133 (score 4.4). Genes: xylA (STM3661): Xylose isomerase (EC 5.3.1.5); xylB (STM3660): Xylulose kinase (EC 2.7.1.17).
- xylR. Sites: AAATGTGCTCTGGCTCTCAAAA at -251 (score 4.8); TGCTGTGATGAATTTCGCATAA at -124 (score 4.5). Genes: xylR (STM3662): Xylose activator XylR (AraC family).
- yadI. Sites: AAATATGAAATATTTATAATAT at -228 (score 3.6); TAGTGTGTTGTCGGCCAAAAAA at -67 (score 3.8). Genes: yadI (STM0178): predicted PTS Enzyme IIA.
- yahN. Site: CTTTGTGATCTCACTCGCAATC at -82 (score 4.4). Genes: yahN (STM0365): putative transport protein.
- ybaY. Site: ATGAGTGACATGTGCCACACTT at -100 (score 3.9). Genes: ybaY (STM0465): Glycoprotein-polysaccharide metabolism.
- ybeD-lipB. Sites: AAGTGTGATTTTCGTCCCCATA at -93 (score 4.2); AGTTGTTATTTTTTTTACGTAA at -35 (score 3.9). Genes: ybeD (STM0636): hypothetical protein; lipB (STM0635.S): Octanoate-[acyl-carrier-protein]-protein-N-octanoyltransferase.
- ybhP-ybhO-ybhN. Site: TTTTGTGACGACGACTACACTA at -56 (score 4). Genes: ybhP (STM0813): hypothetical protein; ybhO (STM0812): Cardiolipin synthetase (EC 2.7.8.-); ybhN (STM0811): hypothetical protein.
- ybhQ. Site: TAGTGTAGTCGTCGTCACAAAA at -98 (score 3.8). Genes: ybhQ (STM0814): putative inner membrane protein.
- ybiH-ybhG-ybhF-ybhS-ybhR. Site: TTTTGTGATGCGGCGCATAAAT at -124 (score 4.7). Genes: ybiH (STM0819): putative transcriptional regulator; ybhG (STM0818): hypothetical protein; ybhF (STM0817): ABC transporter-related protein; ybhS (STM0816): ABC-2 type transporter; ybhR (STM0815): ABC-2 type transporter.
- ybiS. Site: AAACGTGATTTCGTACACATCT at -116 (score 4.4). Genes: ybiS (STM0837): hypothetical protein.
- ybiT. Site: AGATGTGTACGAAATCACGTTT at -124 (score 4). Genes: ybiT (STM0838): ABC transporter ATP-binding protein.
- ycaD. Site: AAATTTGAACTTCCTCACGGTT at -29 (score 4.2). Genes: ycaD (STM0968): Hypothetical MFS-type transporter protein ycaD.
- ycaI-msbA-lpxK. Site: TTTTTTGCTGCGTCTTACATTT at -120 (score 4.1). Genes: ycaI (STM0983): hypothetical protein; msbA (STM0984): fused lipid transporter subunits of ABC superfamily: membrane component/ATP-binding component; lpxK (STM0985): tetraacyldisaccharide 4'-kinase.
- ycfQ. Site: AGATGTGATCTACATCACACGT at -175 (score 4.7). Genes: ycfQ (STM1213): hypothetical protein.
- ycfR. Site: ACGTGTGATGTAGATCACATCT at -88 (score 4.7). Genes: ycfR (STM1214): hypothetical protein.
- ycgB. Site: TATGGTGACGTGCTTCACATAT at -243 (score 4.9). Genes: ycgB (STM1804.S): hypothetical protein.
- ychE. Site: TTGTGTGATCTAAATCAAGATT at -256 (score 4.8). Genes: ychE (STM1748): putative channel protein.
- ychH. Site: ATTTGTGATCGCACCCGCACTT at -105 (score 4.4). Genes: ychH (STM1782): membrane protein.
- ydcI. Site: TTTTGCTATCAGGTTATCAAAA at -71 (score 3.6). Genes: ydcI (STM1625): putative transcriptional regulators, LysR family.
- ydcL. Site: AATTGTGCTGTCGTTACCATTT at -95 (score 4.2). Genes: ydcL (STM1607): hypothetical protein.
- sotB. Site: AAATGAGAAGCAGGTCACAAAA at -94 (score 4.5). Genes: sotB (STM1522): Probable sugar efflux transporter.
- ydgD. Site: TTATCTGATTTTACTCCCACTT at -93 (score 4). Genes: ydgD (STM1484): hypothetical protein.
- tcyP. Site: ATATAAGAGCCAGCTCACAGTT at -91 (score 3.9). Genes: tcyP (STM1320): L-cystine uptake protein TcyP.
- msrB-b1777. Site: TAATGTGACATCAGTCACGATT at -107 (score 4.7). Genes: msrB (STM1291): methionine sulfoxide reductase B; b1777 (STM1292): conserved hypothetical protein.
- yegH. Site: AATTGTGACAATTGTCATATTA at -42 (score 4.5). Genes: yegH (STM2119): putative membrane protein.
- yfeO. Site: AATATAGATCTTCATCACAGAA at -109 (score 3.9). Genes: yfeO (STM2404): Chloride channel protein.
- yfeR. Site: AAAATTGATTTATTGCATCTAT at -37 (score 3.6). Genes: yfeR (STM2424): transcriptional regulator, LysR family.
- yffB-dapE. Site: TTATGTGACTTACTGCAATATT at -282 (score 4). Genes: yffB (STM2482): FIG138056: a glutathione-dependent thiol reductase; dapE (STM2483): N-succinyl-L,L-diaminopimelate desuccinylase (EC 3.5.1.18).
- ygbI. Sites: TGCGGTGAGTTGTTTCACAAAA at -128 (score 4); TTTTGTGAAGGCAATCCTCATA at -87 (score 3.6). Genes: ygbI (STM2919): Hypothetical transcriptional regulator ygbI.
- ygbJ-ygbK. Site: TTTTGTGAAACAACTCACCGCA at -90 (score 4). Genes: ygbJ (STM2918): D-beta-hydroxybutyrate dehydrogenase (EC 1.1.1.30); ygbK (STM2917): hypothetical protein.
- yhaO-yhaM. Site: TGTTGTGATACGCGTCAAATAG at -230 (score 4.5). Genes: yhaO (STM3239): hypothetical protein; yhaM (STM3238): hypothetical protein.
- elbB-mtgA. Sites: ATTTGTTACATGAATCATTTAA at -91 (score 3.9); ATGTGTGAAGCGTAGCATTTTA at -69 (score 3.6). Genes: elbB (STM3327): sigma cross-reacting protein 27A (SCRP-27A); mtgA (STM3326): monofunctional biosynthetic peptidoglycan transglycosylase.
- yhcN. Site: TTTTGTGATGAGGGTCACGAAA at -60 (score 5). Genes: yhcN (STM3361): hypothetical protein.
- yhcR-aaeA-aaeB. Site: AAAAGTGATTTAGATCACATAA at -166 (score 5.4). Genes: yhcR (STM3366): hypothetical protein; aaeA (STM3365): p-hydroxybenzoic acid efflux system component; aaeB (STM3364): p-hydroxybenzoic acid efflux system component.
- yhfC. Sites: TGATGTGACAAACATCACATTA at -137 (score 5); ATTATTTAAATGCATCACAAAA at -84 (score 3.8). Genes: yhfC (STM3473): Predicted purine nucleoside transporter, MFS superfamily.
- yhjE. Site: TTATGTGAAGCATTTCATAGAC at -154 (score 4.2). Genes: yhjE (STM3609): Inner membrane metabolite transport protein YhjE.
- yiaK-yiaL-CKO_05035-yiaM-yiaN-yiaO-lyxK-sgbH-sgbU-sgbE. Site: AAGTGTGTTGCAGTTCACGATA at -187 (score 4.5). Genes: yiaK (STM3668): 3-dehydro-L-gulonate 2-dehydrogenase (EC 1.1.1.130); yiaL (STM3669): Protein YiaL; CKO_05035 (STM3670): Putative chemotaxis protein, resembles cheA; yiaM (STM3671): 2,3-diketo-L-gulonate TRAP transporter small permease protein yiaM; yiaN (STM3672): predicted transporter; yiaO (STM3673): 2,3-diketo-L-gulonate-binding periplasmic protein yiaO precursor; lyxK (STM3674): L-xylulose/3-keto-L-gulonate kinase (EC 2.7.1.-); sgbH (STM3675): 3-keto-L-gulonate 6-phosphate decarboxylase; sgbU (STM3676): putative 3-hexulose-6-phosphate isomerase; sgbE (STM3677): L-ribulose-5-phosphate 4-epimerase.
- yicG. Sites: TTAAATTATCTAAGTCAAAATA at -210 (score 3.7); TTTATTGATATTTATAATAAAT at -147 (score 3.8); AATCGTGATACAGCGCACAAAT at -58 (score 4.9). Genes: yicG (STM3738): Putative inner membrane protein.
- yidA. Site: TTTTTTGAGCGGAATCGCGTTA at -56 (score 4.1). Genes: yidA (STM3831): Phosphatase YidA.
- yihV-yihW. Site: AAAATTGACAGCCGTCACTTTT at -69 (score 3.6). Genes: yihV (STM4024.S): Fructokinase (EC 2.7.1.4); Sugar kinase YihV; yihW (STM4025): DeoR-type transcriptional regulator YihW.
- yjcB. Site: TTTTGTGATATAGTTCACAAAA at -149 (score 5.7). Genes: yjcB (STM4263): hypothetical protein.
- yjfP. Site: AAGTGTAACCCAGTTCTCAAAC at -98 (score 3.9). Genes: yjfP (STM4380): putative hydrolase.
- cstA2-yjiX-yjiA. Site: TATCGTGATCTCAATCACATAA at -229 (score 5.4). Genes: cstA2 (STM4532): Carbon starvation protein A paralog; yjiX (STM4531): hypothetical protein; yjiA (STM4530): ATP-binding protein.
- yjjI-yjjW. Sites: CACTTCGATATACATCACAGTT at -183 (score 3.7); TAATGAGATCTGAATCAAATTA at -130 (score 4.8). Genes: yjjI (STM4566): hypothetical protein; yjjW (STM4565): predicted pyruvate formate lyase activating enzyme.
- yjtD. Site: TTCAGTGATATCAGTTAAAATT at -97 (score 3.6). Genes: yjtD (STM4600): RNA methyltransferase, TrmH family, group 1.
- mlc. Site: AGTATTGAAGTGTTTCACCATA at -65 (score 3.8). Genes: mlc (STM1488): ROK family transcriptional regulatory protein.
- yohC. Site: TATTTTGCCATTGTTCATAAAA at -82 (score 4). Genes: yohC (STM2169): hypothetical protein.
- yohJ-yohK. Site: TGATGTGATCGGTAGCACGTTT at -68 (score 4.6). Genes: yohJ (STM2181): LrgA family protein; yohK (STM2182): LrgB family protein.
- yqeF. Site: CTTTGTGATAAAACTCACTTTT at -92 (score 4.5). Genes: yqeF (STM3019): Acetyl-CoA acetyltransferase (EC 2.3.1.9).
- yrdA. Site: TTGTGTGAAGTGATTCACATCC at -222 (score 4.3). Genes: yrdA (STM3399): carbonic anhydrase, family 3.
- igaA. Site: TTATGTAACGTAATAAAAATTA at -238 (score 3.6). Genes: igaA (STM3495): IgaA: a membrane protein that prevents overactivation of the Rcs regulatory system.
- folE-yeiB. Site: TTATGTGCGCTACCTCACGCAC at -101 (score 4). Genes: folE (STM2193): GTP cyclohydrolase I; yeiB (STM2192): conserved inner membrane protein.
- adhE. Site: AATCTTGATTTAGATCACACAA at -242 (score 4.9). Genes: adhE (STM1749): Alcohol dehydrogenase (EC 1.1.1.1); Acetaldehyde dehydrogenase (EC 1.2.1.10).
- caiF. Site: AAGCACGATATTGCTCACACTA at -134 (score 3.8). Genes: caiF (STM0068): transcriptional activator for carnitine metabolism.
- yeiT-yeiA. Sites: ATTTATTATCCCTTTAAAATTG at -201 (score 3.5); TATTATGATATAAGGAACAAAT at -168 (score 4.1); TTTTGTGAATTCTTTCACAGAA at -121 (score 4.9). Genes: yeiT (STM2186): predicted oxidoreductase; yeiA (STM2187): putative oxidoreductase.
- galS. Sites: GATAACGATCTGGATCACATTC at -154 (score 3.5); CCCTGTGATGTTTCTCACGCAG at -103 (score 3.5); ATTTGTGAGCATTTTTGAACTC at -38 (score 3.3). Genes: galS (STM2191): Mgl repressor and galactose ultrainduction factor GalS, HTH-type transcriptional regulator.
- sbmC. Site: GATTGCGAGGTTGCTCACAAAA at -102 (score 4.1). Genes: sbmC (STM2061): DNA gyrase inhibitor.
- csgD-csgE-csgF. Site: TTTGGTTACAAGTTTAACACTT at -202 (score 3.4). Genes: csgD (STM1142): DNA-binding transcriptional activator in two-component regulatory system; csgE (STM1141): hypothetical protein; csgF (STM1140): hypothetical protein.
- acnB. Site: TTTTGTAAACAGATTAACACTT at -157 (score 3.9). Genes: acnB (STM0158): Aconitate hydratase 2 (EC 4.2.1.3).
- prpR. Site: TTTCATGAAACGAATCACCCTG at -89 (score 3.5). Genes: prpR (STM0367): Propionate catabolism operon regulatory protein PrpR.
- lpdA. Site: GTTTGTGAGGTTATTAGCGAAA at -153 (score 3.5). Genes: lpdA (STM0154): Dihydrolipoamide dehydrogenase of pyruvate dehydrogenase complex (EC 1.8.1.4) @ Dihydrolipoamide dehydrogenase (EC 1.8.1.4).
- gdhA. Sites: TTTCTTGCTTACCGTCACATTG at -107 (score 3.6); TATTCTGATAAAACGCAAATAC at -55 (score 3.6). Genes: gdhA (STM1299): NADP-specific glutamate dehydrogenase (EC 1.4.1.4).
- serC-aroA. Site: TTGTGTGACGCATGCCGCATTT at -142 (score 4.2). Genes: serC (STM0977): Phosphoserine aminotransferase (EC 2.6.1.52); aroA (STM0978): 5-Enolpyruvylshikimate-3-phosphate synthase (EC 2.5.1.19).
- prpB. Site: CAGGGTGATTCGTTTCATGAAA at -197 (score 3.5). Genes: prpB (STM0368): Methylisocitrate lyase (EC 4.1.3.30).
- lsrR-ydeV. Sites: AACTCTCATCCAGATCACGTTT at -161 (score 3.6); TTTTGTGGCGTTAATCACGGTT at -92 (score 4). Genes: lsrR (STM4073): LsrR, transcriptional repressor of lsr operon; ydeV (STM4072): putative kinase.
- glgS. Sites: TCGCGTGATAATTTTCATGCTT at -222 (score 3.3); TCATGTGACCCATATCTCCTTA at -178 (score 4.2); TATTGTGATTTTGCGCATTAAA at -117 (score 4.2). Genes: glgS (STM3197): glycogen synthesis protein GlgS.
- hupB. Site: AATAGTGACCTCGCGCAAATAG at -213 (score 4). Genes: hupB (STM0451): HU, DNA-binding transcriptional regulator, beta subunit.
- argC-argB-argH. Site: AATTATGAATAAAAATACATTA at -44 (score 3.5). Genes: argC (STM4121): N-acetyl-gamma-glutamyl-phosphate reductase (EC 1.2.1.38); argB (STM4122): Acetylglutamate kinase (EC 2.7.2.8); argH (STM4123): Argininosuccinate lyase (EC 4.3.2.1).
- cyaA. Site: AGGTGTTAAATTGATCACGTTT at -164 (score 4). Genes: cyaA (STM3939): Adenylate cyclase (EC 4.6.1.1).
- uhpT. Site: AAGCGTGATACACCTCACCTTT at -150 (score 4.7). Genes: uhpT (STM3787): Hexose phosphate transport protein UhpT.
- nirB-nirD. Site: GAATTTGATTTACATCAATAAG at -76 (score 3.4). Genes: nirB (STM3474): nitrite reductase (NAD(P)H) subunit; nirD (STM3475): nitrite reductase small subunit.
- yhfA. Site: TAATGTGATGTCCTCTGCATAC at -188 (score 3.9). Genes: yhfA (STM3465): hypothetical protein.
- aldB. Site: ATTCGTGATTGCTGTCGTAAAG at -95 (score 3.7). Genes: aldB (STM3680): Aldehyde dehydrogenase B (EC 1.2.1.22).
- yiaJ. Site: TATCGTGAACTGCAACACACTT at -64 (score 4.4). Genes: yiaJ (STM3667): Hypothetical transcriptional regulator yiaJ, IclR family.
- ugpB-ugpA-ugpE-ugpC-ugpQ. Site: ATCCGTGCCGTAGCTCCCACTT at -184 (score 3.5). Genes: ugpB (STM3557): Glycerol-3-phosphate ABC transporter, periplasmic glycerol-3-phosphate-binding protein (TC 3.A.1.1.3); ugpA (STM3556): SN-glycerol-3-phosphate transport system permease protein UgpA (TC 3.A.1.1.3); ugpE (STM3555): SN-glycerol-3-phosphate transport system permease protein UgpE (TC 3.A.1.1.3); ugpC (STM3554): SN-glycerol-3-phosphate transport ATP-binding protein UgpC (TC 3.A.1.1.3); ugpQ (STM3553): Glycerophosphoryl diester phosphodiesterase (EC 3.1.4.46).
- gntT. Sites: TAACATGACCTGTGTCTCATAA at -236 (score 4.1); ATATGTTACCCGTATCATTCTT at -178 (score 3.8); TGACGTTACCCATAACAAAGTA at -37 (score 3.2). Genes: gntT (STM3512): gluconate transporter.
- idnK. Sites: ATTTGTGACTTATGTCACGCTG at -157 (score 4.4); TAACGTGATGTGCCTTAGAGTT at -107 (score 3.9). Genes: idnK (STM4485): D-gluconate kinase, thermosensitive.
- ulaA-ulaB-ulaC-ulaD-ulaE-ulaF. Sites: ATTTGCGCGCTACGTCACAGTT at -122 (score 3.9); TGTTGTGATTACTTTTGAAAAT at -85 (score 3.8). Genes: ulaA (STM4383.S): Ascorbate-specific PTS system, EIIC component; ulaB (STM4384): Ascorbate-specific PTS system, EIIB component (EC 2.7.1.69); ulaC (STM4385): Ascorbate-specific PTS system, EIIA component (EC 2.7.1.-); ulaD (STM4386): 3-keto-L-gulonate-6-phosphate decarboxylase UlaD (EC 4.1.1.85) (L-ascorbate utilization protein D); ulaE (STM4387): L-ribulose-5-phosphate 3-epimerase UlaE (EC 5.1.3.22) (L-ascorbate utilization protein E); ulaF (STM4388): L-ribulose-5-phosphate 4-epimerase UlaF (EC 5.1.3.4) (L-ascorbate utilization protein F).
- proP. Site: ATGTGTGAAGTTGATCACATAT at -235 (score 5.2). Genes: proP (STM4290): L-Proline/Glycine betaine transporter ProP.
- dcuB. Site: GGCTGTGATCCATTTATCAAAA at -53 (score 3.5). Genes: dcuB (STM4301): C4-dicarboxylate transporter DcuB.
- aceB-aceA. Site: TTAATTTATATTGTTATCAATA at -168 (score 3.3). Genes: aceB (STM4183): malate synthase A; aceA (STM4184): isocitrate lyase.
- mtlA-mtlD-mtlR. Sites: CTTTGTGATCAATATCACATCA at -207 (score 4.8); TTATGTGACGCAAATCACATAA at -163 (score 5.4). Genes: mtlA (STM3685): PTS system, mannitol-specific IIC component (EC 2.7.1.69) / PTS system, mannitol-specific IIB component (EC 2.7.1.69) / PTS system, mannitol-specific IIA component (EC 2.7.1.69); mtlD (STM3686): Mannitol-1-phosphate 5-dehydrogenase (EC 1.1.1.17); mtlR (STM3687): Mannitol operon repressor.

Regulon: Crp regulon
Biological process: Carbon catabolism
Effector: Cyclic 3',5'-AMP
Regulator family: CRP
Regulator locus tag: STM3466
Regulog: Crp - Enterobacteriales
